Regulator: CASK-Mint1-Veli complex
Type: complex
Organism: Homo sapiens
Identifier: SIGNOR-C561
Members: APBA1, CASK, LIN7C

Targets:
1. CASK-Mint1-Veli complex (complex) up-regulates Synaptic_vesicle_exocytosis (phenotype) (indirect). PMID 16842202